# PPP1CC
Organism: Homo sapiens

Complexes listed under this subunit:
- PPP1CC, CDCA2 [PDB; PDB:5inb]
- PPP1CC x2, MKI67 x2 [PDB; PDB:5j28]
- PPP1CC x2 [PDB; PDB:4ut3, PDB:1it6, PDB:4ut2]
- SHOC2-MRAS-PPP1CC complex: MRAS, PPP1CC, SHOC2 [ComplexPortal, KEGG-MEDICUS, PDB; PMID 35831509, 14755292, 35830882, 35768504; PDB:7SD0, PDB:7sd0]